Protoheme biosynthesis in Vibrio cholerae serotype O1 (strain ATCC 39315 / El Tor Inaba N16961)

Class: Porphyrin-containing compound metabolism

Sub-pathway: protoheme from protoporphyrin-IX
Step 1 of 1: Ferrochelatase, gene hemH (VC_0987), UniProt Q9KTB6, EC 4.98.1.1
  heme b + 2 H(+) = protoporphyrin IX + Fe(2+) [RHEA:22584]
  Location: Cytoplasm
  Evidence for the pathway: by sequence model
